Possible Homo sapiens genes, matched automatically to the figure's text: IFNG, FAS, CDH1, ARG1, MRC1, MRC2, IL16

Caption: Glycolysis involves the conversion of glucose molecules into various metabolic byproducts, culminating in the end product pyruvate as well as 2 net ATP. In macrophages treated with interleukin (IL)-4, (M[IL-4], left side of the cell) pyruvate (and fatty acids) enters the intact tricarboxylic acid (TCA) cycle, as acetyl coenzyme A (Acetyl-CoA), resulting in sustained ATP production via oxidative phosphorylation (OXPHOS) and leading to the upregulation of genes associated with tissue repair. Conversely, in macrophages treated with lipopolysaccharide (LPS) and interferon-gamma (IFN-γ) (M[LPS+IFN-γ] right side of the cell) the majority of pyruvate is converted into lactate and secreted. Furthermore, the enzyme carbohydrate kinase-like protein (CARKL) is downregulated, and as a result, glycolysis also feeds the pentose phosphate pathway (PPP) generating nucleotides, amino acids and NADPH. The TCA cycle is broken in two places in M[LPS+IFN-γ] macrophages resulting in the accumulation of citrate that is used to drive fatty acid synthesis (FAS) and succinate that stabilizes the transcription factor hypoxia-inducible factor-1-alpha (HIF-1α). HIF-1α enters the nucleus and promotes the expression of hypoxia response element (HRE) containing genes, which include both glycolytic and pro-inflammatory genes such as interleukin-1beta (IL-1β). The disturbed TCA cycle and reduced oxidative phosphorylation (OXPHOS) also result in increased levels of reactive oxygen species (ROS), which further stabilize HIF-1α to drive glycolysis and inflammatory gene expression. Glut-1, glucose transporter-1; G6P, glucose-6-phosphate; F6P, fructose-6-phosphate; OAA, oxaloacetate; NADPH, Nicotinamide adenine dinucleotide phosphate.
Paper: Regulation of Macrophage Immunometabolism in Atherosclerosis. Graeme J Koelwyn, et al. Nat Immunol. 2018 Jun;19(6):526-537. PMC6314674, F1
Pathway figure: Metabolic pathways controlling macrophage activation states
